m_156_03182016 (BioModels MODEL2204300002): genome-scale metabolic model of an unnamed organism

The model has 1336 reactions, 962 metabolites and 541 genes. Metabolites by compartment: cytosol 675, periplasm 150, extracellular space 137.

Subsystems (reactions, genes):
- Reactions with no subsystem: 966, 404
- Transport reactions: 364, 141
- Exchange and demand reactions: 6, 0

Biomass reaction Biomass reaction: 0.000215957 10-Formyltetrahydrofolate + 0.497466 L-Alanine + 0.000215957 S-Adenosyl-L-methionine + 0.286451 L-Arginine + 0.233442 L-Asparagine + 0.233442 L-Aspartate + 52.4155 ATP + 0.00504062 Calcium + 0.00504062 Chloride + 0.000557809 Coenzyme A + 9.68419e-05 Co2+ + 0.129292 CTP + 0.000686609 Cu2+ + 0.0886878 L-Cysteine + 0.0253397 DATP + 0.0261638 DCTP + 0.0261638 DGTP + 0.0253397 DTTP + 0.000215957 Flavin adenine dinucleotide oxidized + 0.00650293 Fe2+ + 0.00756142 Fe3+ + 0.254849 L-Glutamine + 0.254849 L-Glutamate + 0.59329 Glycine + 0.208303 GTP + 47.0666 H2O + 0.0917461 L-Histidine + 0.281354 L-Isoleucine + 0.189029 Potassium + 0.436303 L-Leucine + 0.332324 L-Lysine + 0.148832 L-Methionine + 0.00840103 Magnesium + 0.000215957 5,10-Methylenetetrahydrofolate + 0.000669178 Mn2+ + 9.68419e-05 Menaquinol 8 + 0.00177318 Nicotinamide adenine dinucleotide + 0.000432883 Nicotinamide adenine dinucleotide phosphate + 0.179414 L-Phenylalanine + 0.214074 L-Proline + 0.000215957 Pyridoxal 5'-phosphate + 0.000215957 Riboflavin + 0.208977 L-Serine + 0.004201 Sulfate + 0.000215957 5,6,7,8-Tetrahydrofolate + 0.000215957 Thiamine diphosphate + 0.245675 L-Threonine + 0.0550478 L-Tryptophan + 0.133541 L-Tyrosine + 0.0968419 Undecaprenyl-diphospho-N-acetylmuramoyl-(N-acetylglucosamine)-L-ala-D-glu-meso-2,6-diaminopimeloyl-D-ala-D-ala + 0.139553 UTP + 0.409798 L-Valine + 0.000330231 Zinc => 52.2462 ADP + 52.2462 H+ + 52.242 Phosphate + 0.749462 Diphosphate